MNXR112600: R09163

Reaction: 4,5-Dihydroxypyrene (MNXM6862) + O2 (MNXM735438) = Phenanthrene-4,5-dicarboxylate (MNXM9011)
Mass and charge balanced.
Compounds:
- 4,5-Dihydroxypyrene (MNXM6862; chebi:81601), C16H10O2, charge 0, SMILES OC1=C(O)C2=CC=CC3=C2C2=C(C=CC=C12)C=C3
- O2 (MNXM735438; chebi:15379), O2, charge 0, SMILES O=O
- Phenanthrene-4,5-dicarboxylate (MNXM9011; chebi:81603), C16H10O4, charge 0, SMILES O=C(O)C1=CC=CC2=C1C1=C(C=CC=C1C(=O)O)C=C2
EC numbers: 1.13.11.-

The same reaction in each source database:
- KEGG R09163: 4,5-Dihydroxypyrene + Oxygen <=> Phenanthrene-4,5-dicarboxylate
- ModelSEED rxn16025 (R09163): O2 + 4,5-Dihydroxypyrene = 2 H+ + Phenanthrene-4,5-dicarboxylate
